TRIM69: pathway-derived functional interactions
Reactome functional interaction network. Organism: Homo sapiens.

TRIM69 acts on [catalysis, same complex, shared input] UBE2A.
TRIM69 acts on and is acted on by [catalysis, same complex, shared input] RPS27A, UBA52, UBB, UBC.
TRIM69 acts on and is acted on by [catalysis, shared input] BTRC, CCNF, CUL1, DTX3L, FBXL12, FBXL13, FBXL14, FBXL15, FBXL16, FBXL18, FBXL19, FBXL20, FBXL21P, FBXL22, FBXL3, FBXL4, FBXL5, FBXL7, FBXL8, FBXO10, FBXO11, FBXO15, FBXO17, FBXO2, FBXO21, FBXO22, FBXO27, FBXO30, FBXO31, FBXO32, FBXO4, FBXO40, FBXO41, FBXO44, FBXO6, FBXO7, FBXO9, FBXW10, FBXW11, FBXW12, FBXW2, FBXW4, FBXW5, FBXW7, FBXW8, FBXW9, HECTD2, HERC5, HERC6, HUWE1, LMO7, LONRF1, MIB2, MYLIP, NEDD4L, RBBP6, RBCK1, RBX1, RLIM, RNF114, RNF115, RNF144B, RNF19A, RNF19B, RNF213, RNF217, SIAH1, SIAH2, SKP1, SKP2, SMURF2, SPSB1, TRIM21, TRIM36, TRIP12, UBR2, UNKL, WSB1, ZNRF1, ZNRF2.
TRIM69 is acted on by [expression control] EP300, MEF2A, NFKB1.